Oxytocin
organism not stated, Comparative Toxicogenomics Database, MeSH D010121

Effects on cell and tissue processes:
- [Oxytocin analog binds to and results in decreased activity of OXTR protein] inhibits the reaction [OXT protein results in increased excitatory postsynaptic potential], in Posterior Horn Cells, Cells, Cultured (PMID 9502799)
